FGFR2b ligand binding and activation

Organism: Homo sapiens
Source: Reactome R-HSA-190377; GO: fibroblast growth factor receptor signaling pathway (GO:0008543)

Parent pathway: FGFR2 ligand binding and activation

This pathway depicts the binding of an experimentally-verified range of ligands to FGFR2b. While binding affinities may vary considerably within this set, the ligands listed have been established to bring about receptor activation at their reported physiological concentrations.
PMID: 16597617

Steps, following the curated links (steps without a link are placed after those that make their inputs):

Step 1: FGFBPs bind FGFs
Fibroblast growth factor binding proteins (FGFBPs) are extracellular proteins that bind to FGFs and extract them from the extracellular matrix, thereby increasing their mitogenic potential (Wu et al, 1991; Tassi et al, 2001; Beer et al, 2005; reviewed in Abuharbeid et al, 2005). FGFBP1 has been shown to bind to FGF1, 2, 7, 10 and 22 by co-immunoprecipitation and/or competition assay (Tassi et al, 2001; Beer et al, 2005). Furthermore, it has been shown that stimulation of FGF7 along with FGFBP1 enhances the proliferation of FGFR2b-expressing cells (Beer et al, 2005). FGFBP expression is upregulated in some cancers and contributes to tumor growth and angiogenesis (reviewed in Abuharbeid et al, 2005).
FGFBP + FGF2,7,10,22 → FGFBP:FGF
Takes place in: extracellular region
Where:
  FGFBP = any of FGFBP1, FGFBP2, FGFBP3
  FGF2,7,10,22 = any of FGF10, FGF2(143-288), FGF22, FGF7
  FGFBP:FGF = complex of FGFBP, FGF2,7,10,22
PMID: 11509569, 16324873, 15806171, 1885605

Step 2: FGFR2b binds to FGF
In this reaction, FGF receptor 2b in the plasma membrane binds an associating extracellular ligand, a requisite step for subsequent activation. The resulting complex consists of dimerized receptor, two ligand molecules, and heparan sulfate. Two isoforms of FGFR2b generated by alternative splicing and differing only by the presence ("long") or absence ("short") of two amino acid residues at positions 428-429 are equally active in ligand binding and dimerization but differ in their abilities to interact with downstream targets.
2 FGFR2b [plasma membrane] + 2 FGFR2b-binding FGFs [extracellular region] + HS [extracellular region] → FGFR2b homodimer bound to FGF [plasma membrane]
Activated by: HS [extracellular region] | FGFBP:FGF [extracellular region]
Where:
  FGFR2b = any of FGFR2-3, FGFR2-18
  FGFR2b-binding FGFs = any of FGF1, FGF3, FGF7, FGF10, FGF22
  HS = heparan sulfate
  FGFR2b homodimer bound to FGF = any of FGFR2b long homodimer bound to FGF, FGFR2b short homodimer bound to FGF
  FGFR2b long homodimer bound to FGF = complex of 2 FGFR2b-binding FGFs, HS, FGFR2b long homodimer
  FGFR2b long homodimer = complex of 2 FGFR2-3
  FGFR2b short homodimer bound to FGF = complex of 2 FGFR2b-binding FGFs, FGFR2b short homodimer, HS
  FGFR2b short homodimer = complex of 2 FGFR2-18
PMID: 15863029, 16597617, 1697263
Followed by: step 3

Step 3: Autocatalytic phosphorylation of FGFR2b
The intrinsic protein tyrosine kinase activity of the activated FGFR2b receptor leads to multiple phosphorylation events, creating a number of binding sites on its cytoplasmic tail for membrane bound docking proteins to gather intracellular signaling mediators. Two isoforms of FGFR2b generated by alternative splicing and differing only by the presence ("long") or absence ("short") of two amino acid residues at positions 428-429 are equally active in ligand binding and dimerization but differ in their abilities to interact with downstream targets. Based on sequence alignment, FGFR2 contains all 8 of the cytoplasmic tyrosine residues identified in FGFR1.
FGFR2b homodimer bound to FGF [plasma membrane] + 16 ATP [cytosol] → Activated FGFR2b homodimer bound to FGF [plasma membrane] + 16 ADP [cytosol]
Catalysed by: FGFR2b homodimer bound to FGF [plasma membrane], protein tyrosine kinase activity (EC 2.7.10.2)
Where:
  Activated FGFR2b homodimer bound to FGF = any of Activated FGFR2b long homodimer, Activated FGFR2b short homodimer bound to FGF
  Activated FGFR2b long homodimer = complex of 2 p-8Y-FGFR2-3, 2 FGFR2b-binding FGFs, HS
  p-8Y-FGFR2-3: with O4'-phospho-L-tyrosine at 467, O4'-phospho-L-tyrosine at 587, O4'-phospho-L-tyrosine at 589, O4'-phospho-L-tyrosine at 657, O4'-phospho-L-tyrosine at 658, O4'-phospho-L-tyrosine at 734, O4'-phospho-L-tyrosine at 770, O4'-phospho-L-tyrosine at 780
  Activated FGFR2b short homodimer bound to FGF = complex of 2 FGFR2b-binding FGFs, 2 p-8Y-FGFR2-18, HS
  p-8Y-FGFR2-18: with O4'-phospho-L-tyrosine at 465, O4'-phospho-L-tyrosine at 585, O4'-phospho-L-tyrosine at 587, O4'-phospho-L-tyrosine at 655, O4'-phospho-L-tyrosine at 656, O4'-phospho-L-tyrosine at 732, O4'-phospho-L-tyrosine at 768, O4'-phospho-L-tyrosine at 777
PMID: 8622701, 1379698, 1656221, 11294897, 1697263
Leads on, in another pathway, to: Activated FGFR2 binds FRS2 (in FRS-mediated FGFR2 signaling); Activated FGFR2 binds SHC1 (in SHC-mediated cascade:FGFR2); Activated FGFR2 binds PLCG1 (in Phospholipase C-mediated cascade; FGFR2); Activated FGFR2 binds FRS3 (in FRS-mediated FGFR2 signaling)

Members (10): FGF1, FGF10, FGF2, FGF22, FGF3, FGF7, FGFBP1, FGFBP2, FGFBP3, FGFR2